A biotransformation pathway from the EAWAG-BBD package
n-Hexane can be isolated from natural gas and crude oil. It is used in food processing, including the extraction of vegetable oils, and as a solvent in various products and processes. In the atmosphere, the half-life of n-Hexane is estimated to be less than 2 days. The available data suggest that the acute toxicity of n-Hexane is low. Single exposures to n-Hexane can cause vertigo, giddiness, and drowsiness. n-Hexane is a mild skin irritant that causes transient erythema when in short-term contact with skin; it can also irritate the eyes. Chronic high level n-Hexane exposure damages the nervous system, initially producing a lack of feeling in the extremities and possibly progressing to a more severe nerve damage. The anaerobic biodegradation of n-Hexane starts by addition of fumate, similar to the anerobic toluene pathway. The pathway was proposed by [http://www.ncbi.nlm.nih.gov/pubmed/11907679|Wilkes et al., 2002].

Pathway: n-Hexane (anaerobic) (enviPath, EAWAG-BBD).